L-ascorbate degradation III

Organisms with evidence: Paul's Scarlet Climber Rose, Pelargonium crispum
Source: PlantCyc 17.0

Identifier: PWY-6960
Pathway class: L-Ascorbate Degradation
Linked pathways: oxalate -> oxalate degradation IV
Expected taxonomic range: Viridiplantae
References: PMID 15608627, 18708499, 16658623, 16660361

Summary:
General Background L-ascorbate, also known as vitamin C, fulfils multiple essential roles in both plants and animals. Being a strong reducing agent, it functions as an antioxidant and a redox buffer. It is also a cofactor for several enzymes, which are involved in many important pathways, including collagen hydroxylation, carnitine biosynthesis, norepinephrine biosynthesis, and hormone and tyrosine metabolism. In plants L-ascorbate is also implicated in defense against pathogens and in control of plant growth and development. A significant proportion of a plant’s ascorbate is found in the apoplast (the aqueous solution permeating the cell walls) [PMID 15608627]. Under aerobic conditions L-ascorbate is oxidized in cells to dehydroascorbate (via the radical monodehydroascorbate), which can be recycled back to ascorbate by the ascorbate glutathione cycle. However, once formed, dehydroascorbate can be further broken down in vivo by irreversible reactions, escaping the ascorbate glutathione cycle. Several pathways for the irreversible catabolism of ascorbate have been described. Facultatively aerobic bacteria such as Escherichia coli and Klebsiella pneumoniae degrade L-ascorbate by different pathways under aerobic and anaerobic conditions (see L-ascorbate degradation II (bacterial, aerobic) and L-ascorbate degradation I (bacterial, anaerobic)). The anaerobic pathway begins with phosphorylation of ascorbate (mediated by a PTS-type transporter), while the aerobic pathway proceeds via 2,3-dioxo-L-gulonate. Both pathways produce D-xylulose 5-phosphate, a centeral metabolite that is fed into the pentose phosphate pathway [PMID 18708499]. Plants from the Vitaceae family (e.g. grapes) metabolize ascorbate to L-tartrate via the intermediates 2-keto-L-gulonate and L-idonate (see pathway L-ascorbate degradation IV). The tartrate skeleton is derived from carbons 1-4 of L-ascorbate, indicating a cleavage between carbons 4 and 5 [PMID 16567629]. The geraniaceous plant Pelargonium crispum metabolizes ascorbate to L-tartrate and oxalate via a different pathway, with L-threonate, rather than L-idonate, as an intermediate (see pathway L-ascorbate degradation III). In this case the tartrate skeleton is derived from carbons 3-6 of L-ascorbate, indicating a cleavage between carbons 2 and 3 [PMID 15862089]. Grapes are also known to accumulate oxalate, and thus may be using both pathways to generate tartrate. About This Pathway L-tartrate is found in many plants, particularly in grapes, bananas and tamarinds. It is the principle acid found in wine, contributing important aspects to the taste, mouthfeel and aging potential of wine. Pelargonium crispum accumulates L-tartrate which it produces from L-ascorbate with concomitant production of oxalate [PMID 16658623]. Radio-tracer studies have shown that L-tartrate is produced from L-threonate, which is derived from carbons 3-6 of ascorbate, indicating cleavage between C2 and C3 carbons of ascorbate (unlike the alternative pathway found in grapes, where theronate is derived from carbons 1-4 of ascorbate, cleaved between C4 and C5). The pathway is believed to exist in many plant families [PMID 16660361]. While the existence of the pathway has been documented for quite a long time, it has been poorly understood until recent times. A study of ascorbate degradation by cultured cells of Paul's Scarlet Climber Rose revealed that the pathway, which is extracellular, proceeds via the intermediates cyclic-2,3-O-oxalyl-L-threonate, cyclic- 3,4-O-oxalyl-L-threonate, and 4-O-oxalyl-L-threonate [PMID 15608627]. While the pathway can proceed non-enzymatically, it was shown that several steps are enzymatically catalyzed, including the initial oxidation of L-ascorbate, the conversion of cyclic- 3,4-O-oxalyl-L-threonate to 4-O-oxalyl-L-threonate, and the hydrolysis of 4-O-oxalyl-L-threonate to L-threonate and oxalate [PMID 15608627].

Steps:
1. 2 dehydroascorbate + dioxygen => 2 cyclic-2,3-O-oxalyl-L-threonate (RXN-12869; spontaneous)
2. cyclic-2,3-O-oxalyl-L-threonate => cyclic-3,4-O-oxalyl-L-threonate (RXN-12872; spontaneous)
3. cyclic-3,4-O-oxalyl-L-threonate + H2O => 4-O-oxalyl-L-threonate + H+ (RXN-12873)
   enzyme: cyclic-oxalyl-L-threonate hydrolase [Paul's Scarlet Climber Rose], gene not recorded; evidence: PMID 15608627. Note: When concentrationsof different intermediates of the L-ascorbate degradation pathway were measured in spent medium of Paul's Scarlet Climber Rose culture cells, the concentration of cyclic-oxalyl-L-threonate was 11-fold higher in boiled spent medium than in non-boiled spent medium, suggesting that its hydrolysis to L-threonate and oxalate is enzymatically catalyzed.
4. 4-O-oxalyl-L-threonate + H2O => L-threonate + oxalate + H+ (RXN-12874)
   enzyme: 4-O-oxalyl-L-threonate esterase [Paul's Scarlet Climber Rose], gene not recorded; evidence: PMID 15608627. Note: When xxx was incubated in freshly autoclaved medium, it was stable. However, when incubated with spent medium of Paul's Scarlet Climber Rose cells, it was rapidly degraded, indicating the presence of an oxalyl esterase. The presence of live cells did not alter the results, suggesting that the esterase must act predominantly in solution in the apoplast
5. L-threonate => L-tartrate (RXN-12875)
   no enzyme is linked to this step in the database
6. 2 L-ascorbate + hydrogen peroxide => L-ascorbate + dehydroascorbate + 2 H2O (EC 1.11.1.11; RXN-12440; spontaneous)
   enzyme: L-ascorbate peroxidase [Paul's Scarlet Climber Rose], gene not recorded; evidence: PMID 15608627. Note: Non-enzymatic ascorbate loss was measured in both freshly autoclaved medium and boiled spent medium and found to be about 50% of the rate in a culture of Paul's Scarlet Climber Rose cultured cells. This indicates that the reaction is at least partially enzymatically catalyzed in vivo.
